KTN1-AS1
Organism: Homo sapiens
Identifier: Q86SY8
Protein name: Putative uncharacterized protein KTN1-AS1

Regulation collected from pathway and interaction resources:
- hsa-miR-153-3p targets the mRNA of KTN1-AS1 [miRTarBase; PMID 32267161]